ZDB-PUB-180426-10
Organism: Danio rerio
Type: Gene Ontology causal activity model

Activities in causal order:
1. activity of stat3 [mutant phenotype: PMID 29690953]
   is causally upstream of or within step 2 (hepatocyte differentiation) [mutant phenotype: PMID 29690953]
2. hepatocyte differentiation
   part of: liver regeneration [PMID 29690953]
3. activity of stat3 [mutant phenotype: PMID 29690953]
   is causally upstream of or within step 4 (cell population proliferation) [mutant phenotype: PMID 29690953]
4. cell population proliferation
   occurs in: hepatoblast [PMID 29690953]
   part of: liver regeneration [PMID 29690953]
5. activity of socs3a [mutant phenotype: PMID 29690953]
   is causally upstream of or within step 6 (hepatocyte differentiation) [mutant phenotype: PMID 29690953]
6. hepatocyte differentiation
   part of: liver regeneration [PMID 29690953]
7. activity of socs3a [mutant phenotype: PMID 29690953]
   is causally upstream of or within step 8 (cell population proliferation) [mutant phenotype: PMID 29690953]
8. cell population proliferation
   occurs in: hepatoblast [PMID 29690953]
   part of: liver regeneration [PMID 29690953]

Gene products: socs3a, stat3